SynGO synapse annotation of Necab2
Organism: Rattus norvegicus
Type: Gene Ontology causal activity model
Rationale: "we here shown that NECAB2 immunoreactivity was distributed in the cytoplasm of striatal neurons, and never labeled the nucleus of the cell (Fig. 6A), as previously demonstrated by light microscopy (Figs. 5B and C). Immunoreactivity for NECAB2 was also found both at postsynaptic sites, filling dendritic shafts and spines (Figs. 6B and C), and at presynaptic sites, filling axon terminals (Fig. 6D). Using the pre-embedding immunogold method, immunoparticles labeling NECAB2 were observed in the cytoplasm, dendritic shafts and spines of striatal neurons, either associated to the endoplasmic reticulum and/or intracellular vesicles, but also showing a cytosolic pattern with no apparent association with those organelles (Figs. 6E, F and G). Furthermore, immunoparticles were found associated to the extrasynaptic plasma membrane of dendritic spines and shafts, as well as to axon terminals at presynaptic sites (Figs. 6H, I and J). This precise distribution of NECAB2 in striatal neurons resembles that described for adenosine A2A receptor (Ciruela et al., 2006)." PMID:16481441. Experimental description: "Neuronal striatal primary cultures were obtained as described previously (Chan et al., 2001, Ciruela et al., 2001) and plated at a density of 5 × 104 cells/cm2. Membrane suspensions from rat striatum or from transfected HEK cells were obtained as described previously (Burgueño et al., 2003a, Burgueño et al., 2003b)." "A rabbit anti-NECAB polyclonal antibody was raised by immunization of rabbits with GST-NECAB2(77-386) fusion protein following affinity purification of the antibody, as described for the generation of the rabbit anti-CTA2AR polyclonal antibody (Ciruela et al., 2004). "

Annotated activities:
1. activity of Necab2 [electron microscopy, immunodetection assay: PMID 17689978]
   occurs in: presynapse (part of striatum) [PMID 17689978]

Gene products: Necab2